IM-2 type gamma-butyrolactones biosynthesis (MetaCyc pathway; reactions matched in BKMS-react)

1. medium-chain 3-oxoacyl-[acp] + glycerone phosphate = 2-oxo-3-(phosphooxy)propyl 3-oxoalkanoate + soluble holo-[acyl-carrier protein]
   enzyme: 2-oxo-3-(phosphooxy)propyl 3-oxoalkanoate synthase (EC 2.3.1.277)
   note: natural substrates, generic, protein
   ids: MetaCyc RXN-18648
2. [(3S,4R)-4-alkanoyl-5-oxooxolan-3-yl]methyl phosphate + NADP+ = (4-alkanoyl-5-oxo-2H-furan-3-yl)methyl phosphate + NADPH + H+
   enzyme: (4-alkanoyl-5-oxo-2,5-dihydrofuran-3-yl)methyl phosphate reductase (EC 1.3.1.113)
   note: natural substrates, generic
   ids: MetaCyc RXN-18654
3. [(3S,4R)-4-alkanoyl-5-oxooxolan-3-yl]methyl phosphate + H2O = A-factor type gamma-butyrolactone + phosphate
   enzyme:  (EC 3.1.3)
   note: natural substrates, generic, protein
   ids: MetaCyc RXN-18655
4. IM-2 type gamma-butyrolactone + NADP+ = A-factor type gamma-butyrolactone + NADPH + H+
   enzyme:  (EC 1.1.1.eb)
   note: natural substrates, protein
   ids: MetaCyc RXN-18656
5. 2-oxo-3-(phosphooxy)propyl 3-oxoalkanoate = (4-alkanoyl-5-oxo-2H-furan-3-yl)methyl phosphate + H2O
   enzyme: no enzyme assigned
   note: natural substrates, generic
   ids: MetaCyc RXN-18653
Gene names in square brackets are Swiss-Prot proteins with that EC number.